Pirenzepine
Sus scrofa, Comparative Toxicogenomics Database, MeSH D010890

Interactions in context:
- Pirenzepine inhibits the reaction [Quinuclidinyl Benzilate binds to CHRM1 protein] (PMID 8744975)
